Erythromycin
Sus scrofa, Comparative Toxicogenomics Database, MeSH D004917

Interactions in context:
- Erythromycin inhibits the reaction [SLCO1A2 protein results in increased uptake of estrone sulfate] (PMID 31287969)
- Erythromycin inhibits the reaction [SLCO1A2 protein results in increased uptake of Taurocholic Acid] (PMID 31287969)
